EC 1.17.2.2: lupanine 17-hydroxylase (cytochrome c) (BRENDA)
Reaction: lupanine + 2 ferricytochrome c + H2O = 17-hydroxylupanine + 2 ferrocytochrome c + 2 H+
Class: Oxidoreductases > Acting on CH or CH2 groups > With a cytochrome as acceptor
Synonyms: lupanine dehydrogenase (cytochrome c), lupanine hydroxylase

Protein:
- Pseudomonas sp. [Hopper 1991, Hopper 1998, Stampolidis 2012]
- luh (Q934G0); Pseudomonas sp. [Hopper 2002, Hopper 2003]

Natural substrates and products:
- lupanine + pyrroloquinoline quinone + H2O -> 17-hydroxylupanine + pyrroloquinoline quinol (lupanine is a quinolizidine alkaloid and is particularly abundant in species of the genus Lupinus. It can be degraded by bacteria. The first step in its catabolism by a Pseudomonas sp. is hydroxylation to 17-hydroxylupanine); Pseudomonas sp. [Hopper 1991]
- lupanine + pyrroloquinoline quinone + H2O -> 17-hydroxylupanine + pyrroloquinoline quinol (lupanine is a quinolizidine alkaloid produced by plants of the genus Lupinus. It is metabolized by a Pseudomonas sp. with conversion into 17-hydroxylupanine as the first step. The enzyme involved is induced by growth of the organism on lupanine. cofactors. It catalyses the dehydrogenation of lupanine with the PQQ acting as electron acceptor and the electrons are transferred to the haem before being passed to an external acceptor. This acceptor has not yet been identified but the enzyme rapidly reduces horse heart cytochrome c. Addition of water to the dehydrogenated lupanine gives the hydroxylated product); Pseudomonas sp. [Hopper 2002]
- lupanine + pyrroloquinoline quinone + H2O -> 17-hydroxylupanine + pyrroloquinoline quinol (the quinohaemoprotein, contains one covalently bound haem per molecule, the C-terminal domain contains characteristics of a cytochrome c. The haem accepts only one electron, for the two-electron dehydrogenase reaction, a second electron acceptor must be present (pyrroloquinoline quinone)); Pseudomonas sp. [Hopper 2003]

Substrates and products:
- lupanine + pyrroloquinoline quinone + H2O -> 17-hydroxylupanine + pyrroloquinoline quinol; Pseudomonas sp. [Hopper 1991, Hopper 2002, Hopper 1998]
- sparteine + pyrroloquinoline quinone + H2O -> ?; Pseudomonas sp. [Hopper 2003]

Cofactors:
- cytochrome c (a quinohaemoprotein, contains one covalently bound haem per molecule, the C-terminal domain contains characteristics of a cytochrome c. The heme accepts only one electron, for the two-electron dehydrogenase reaction, a second electron acceptor must be present (pyrroloquinoline quinone)); Pseudomonas sp. [Hopper 2003]
- heme; Pseudomonas sp. [Hopper 2002]
- heme (contains one heme group per molecule of enzyme); Pseudomonas sp. [Hopper 1991]
- heme (the midpoint redox potential of the heme in the purified enzyme is + 193 mV); Pseudomonas sp. [Hopper 1998]
- pyrroloquinoline quinone; Pseudomonas sp. [Hopper 2002]
- pyrroloquinoline quinone (contains one molecule of pyrroloquinoline quinone per molecule of enzyme); Pseudomonas sp. [Hopper 1991]
- pyrroloquinoline quinone (quinohaemoprotein, contains a molecule of pyrroloquinoline quinone. The heme accepts only one electron, for the two-electron dehydrogenase reaction, a second electron acceptor must be present (pyrroloquinoline quinone)); Pseudomonas sp. [Hopper 2003]
- pyrroloquinoline quinone (removed from the enzyme by isoelectric focusing to give inactive apoenzyme); Pseudomonas sp. [Hopper 1998]

Metals and ions:
- Ba2+ (reactivation requires addition of pyrroloquinoline quinone and is dependent on Ca2+. Sr2+ and Ba2+ are equally competent at reactivating the enzyme in conjunction with pyrroloquinoline quinone. Mg2 + is much less effective); Pseudomonas sp. [Hopper 2003]
- Ca2+ (heme-containing inactive protein in inclusion bodies is renatured and reactivated with pyrroloquinoline quinone and Ca2+ to give active enzyme); Pseudomonas sp. [Hopper 2002]
- Ca2+ (reactivation requires addition of pyrroloquinoline quinone and is dependent on Ca2+. Sr2+ and Ba2+ are equally competent at reactivating the enzyme in conjunction with pyrroloquinoline quinone. Mg2 + is much less effective); Pseudomonas sp. [Hopper 2003]
- Sr2+ (reactivation requires addition of pyrroloquinoline quinone and is dependent on Ca2+. Sr2+ and Ba2+ are equally competent at reactivating the enzyme in conjunction with pyrroloquinoline quinone. Mg2 + is much less effective); Pseudomonas sp. [Hopper 2003]

Inhibitors (-):
- dithiothreitol (dithiothreitol-induced reduction of LH followed by Cd2+ treatment results in significant loss of activity in a dose-dependent manner); Pseudomonas sp. [Stampolidis 2012]

KM:
- 0.00087 mM for sparteine; Pseudomonas sp. [Hopper 2003]
- 0.0036 mM for lupanine; Pseudomonas sp. [Hopper 2003]
- 3.6 mM for lupanine (25°C, pH 8.5); Pseudomonas sp. [Hopper 1991]

kcat:
- 11.8 s-1 for sparteine; Pseudomonas sp. [Hopper 2003]
- 21.3 s-1 for lupanine (25°C, pH 8.5); Pseudomonas sp. [Hopper 1991]
- 217 s-1 for lupanine; Pseudomonas sp. [Hopper 2003]

Specific activity:
- 69.7 µmol/min/mg (25°C, pH 8.5); Pseudomonas sp. [Hopper 1991]

Localisation:
- periplasm; Pseudomonas sp. [Hopper 2002, Hopper 1998, Hopper 2003]

Source tissue:
- culture condition:lupanine-grown cell; Pseudomonas sp. [Hopper 2002]

Post-translational modification:
- proteolytic modification (protein sequence has a 26 amino acid signal sequence at the N-terminal for translocation of the protein to the periplasm); Pseudomonas sp. [Hopper 2003]

Variants:
- C124S/C143S (mutant displays no activity compared to wild-type); Pseudomonas sp. [Stampolidis 2012]
- C143S (mutant displays only 25% activity compared to wild-type); Pseudomonas sp. [Stampolidis 2012]

Subunits:
- monomer (1 * 72000, SDS-PAGE); Pseudomonas sp. [Hopper 1991, Hopper 2003]
- monomer (1 * 72256, calculated from sequence); Pseudomonas sp. [Hopper 2002, Hopper 2003]

Molecular weight:
- 66000 Da (ultracentrifugation studies); Pseudomonas sp. [Hopper 1991, Hopper 2003]
- 72000 Da (1 * 72000, SDS-PAGE); Pseudomonas sp. [Hopper 1991, Hopper 2003]
- 72256 Da (1 * 72256, calculated from sequence); Pseudomonas sp. [Hopper 2002, Hopper 2003]
- 74000 Da (gel filtration); Pseudomonas sp. [Hopper 1991, Hopper 2003]

pH optimum:
- 8.5; Pseudomonas sp. [Hopper 1991]

pH range:
- 7-10 (enzyme is assayed over a range of pH from 7 to 10 in sodium/potassium phosphate, Tris/HCI and glycine/NaOH buffers); Pseudomonas sp. [Hopper 1991]

Temperature optimum:
- 25 °C (assay at); Pseudomonas sp. [Stampolidis 2012]

pI:
- 5 (isoelectric focusing, pH 3-10, reduced enzyme); Pseudomonas sp. [Hopper 1991]
- 5.3 (isoelectric focusing, pH 3-10, oxidized enzyme); Pseudomonas sp. [Hopper 1991]

Cloning:
- expressed in Escherichia coli; Pseudomonas sp. [Stampolidis 2012]
- expressed in Escherichia coli, the haemoprotein is present in amorphous inclusion bodies that are isolatable with the cell membranes, followed by centrifugation of the lysed cells; Pseudomonas sp. [Hopper 2003]
- expression in Escherichia coli; Pseudomonas sp. [Hopper 2002]

Purification:
- recombinant enzyme; Pseudomonas sp. [Hopper 2002]

Renaturation:
- expressed in Escherichia coli, procedure is developed to renature and reactivate the enzyme, which is associated with the inclusion bodies. Reactivation requires addition of pyrroloquinoline quinone and is dependent on Ca2+; Pseudomonas sp. [Hopper 2003]
- heme-containing inactive protein in inclusion bodies is renatured and reactivated with pyrroloquinoline quinone and Ca2+ to give active enzyme; Pseudomonas sp. [Hopper 2002]

Names used:
- lupanine hydroxylase; Pseudomonas sp. [Hopper 2003, Stampolidis 2012]

References:
[Hopper 1991] Hopper, D.J.; Rogozinski, J.; Toczko, M. Lupanine hydroxylase, a quinocytochrome c from an alkaloid-degrading Pseudomonas sp. (1991), Biochem. J., 279, 105-109.
[Hopper 2002] Hopper, D.J.; Kaderbhai, M.A.; Marriott, S.A.; Young, M.; Rogozinski, J. Cloning, sequencing and heterologous expression of the gene for lupanine hydroxylase, a quinocytochrome c from a Pseudomonas sp. (2002), Biochem. J., 367, 483-489.
[Hopper 1998] Hopper, D.J.; Rogozinski, J. Redox potential of the haem c group in the quinocytochrome, lupanine hydroxylase, an enzyme located in the periplasm of a Pseudomonas sp. (1998), Biochim. Biophys. Acta, 1383, 160-164.
[Hopper 2003] Hopper, D.J.; Kaderbhai, M.A. The quinohaemoprotein lupanine hydroxylase from Pseudomonas putida (2003), Biochim. Biophys. Acta, 1647, 110-115.
[Stampolidis 2012] Stampolidis, P.; Kaderbhai, N.N.; Kaderbhai, M.A. Presence and role of a second disulphide bond in recombinant lupanine hydroxylase using site-directed mutagenesis with 143Cys/Ser and 124,143Cys/Ser mutations in Escherichia coli (2012), FEMS Microbiol. Lett., 334, 35-43.